tRNA containing cnm5s2U (cpd17468) in ModelSEED biochemistry

formula C22H30N3O22P3R2S, charge -4

Synonyms: tRNA containing 5-carboxymethylaminomethyl-2-thiouridine

KEGG C17323

Formed in:
- Glycine + 5-Formyltetrahydrofolate + AH2 + tRNA containing s2U <=> H2O + Tetrahydrofolate + A + tRNA containing cnm5s2U (rxn14208)
Consumed in:
- H2O + O2 + tRNA containing cnm5s2U <=> H2O2 + Glyoxalate + tRNA containing 5-aminomethyl-2-thiouridine (rxn13976, EC 1.5.3.-)